Pathway figure: KRAS signaling under normal and mutated conditions, Created in BioRender
Paper: Beyond Detection: Conventional and Emerging Biomarkers in Gastrointestinal Cancers. Daniel M. Han, et al. Cancers (Basel). 2025 Sep;17(17). PMC12427498, F2

Caption: Overview of KRAS signaling under normal and mutated conditions, Created in BioRender. Han, D. (2025) https://BioRender.com/6ly19j1. In normal cells, when EGFR is bound to its ligand, it is phosphorylated. Then, it activates RAS with GTP. When RAS is bound to GTP, it activates the downstream MAPK pathway, leading to cell proliferation, survival, and differentiation. When RAS is mutated, RAS is bound to GTP independent of EGFR, and the MAPK pathway is constitutively activated, leading to tumor growth. Since RAS is activated independently of EGFR, it will result in resistance to anti-EGFR treatments
